Curated chemical-gene interactions, Comparative Toxicogenomics Database (part 1 of 7)
Organism: Rattus norvegicus

The compound results in increased expression of mRNA:
- Aldob, Gckr, Gpam, Khk, Mlx, Mlxipl, Pfkl, Pklr (PMID 18346472)
- Asmt, Kif19, Lgals1, Pde6g, Tnnt2, Wsb1 (PMID 37121297)
- Baz2b, Gpd1, Mef2c, Pik3r3, Prss53, Sgk1 (PMID 36049592)
- Creb1, Foxo1, Pck1, Pparg, Ppargc1a (PMID 19196556)
- Ace, Agtr1a, Nox4, Vcam1 (PMID 17587757)
- Si, Slc2a2, Slc2a5, Slc5a1 (PMID 10222385)
- Atf4, Fbp1, Hspa1b (PMID 15150374)
- Ins1, Ins2, Pdx1 (PMID 23533474)
- Mt1-ps2, Mt2, Serpine1 (PMID 21122807)
- Abca1, Hmgcr (PMID 19193814)
- Acacb, Scd (PMID 19053045)
- Agt, Lep (PMID 11741341)
- Agtr1b, Ednra (PMID 14568997)
- Chrm2, Chrm3 (PMID 17707055)
- Fos, Jun (PMID 11123204)
- Tgfb1, Tnf (PMID 21708140)
- Acaca (PMID 21212096)
- Acly (PMID 1396700)
- Adipoq (PMID 23016136)
- Agtr2 (PMID 30710622)
- Apoa1 (PMID 9322794)
- Apob (PMID 8415773)
- Ccl2 (PMID 17133782)
- Cnr1 (PMID 18627777)
- Edn1 (PMID 11172478)
- Fasn (PMID 12065722)
- G6pc1 (PMID 14988444)
- Il18 (PMID 18504504)
- Nos2 (PMID 30480462)
- Lct (PMID 11242478)
- Mib2 (PMID 37186242)
- Nos2 (PMID 26488877)
- Ptgs2 (PMID 14757778)
- Slc22a12 (PMID 19605544)
- Slc2a4 (PMID 15111496)
- Slc37a4 (PMID 16920846)
- Socs3 (PMID 26973390)
- Srebf1 (PMID 11934685)
- Trib3 (PMID 18497449)

The compound results in increased expression of protein:
- Bak1, Bax, Cycs, Fadd, Fas (PMID 33475235)
- Acta2, Ager, Tgfb1, Tnf (PMID 21704028)
- Adipoq, Khk, Mlxipl, Socs3 (PMID 21122807)
- Creb1, G6pc1, Pck1, Ppargc1a (PMID 19196556)
- mt-Atp6, Tfam, Ucp3 (PMID 11934685)
- Casp1, Nlrp3, Pycard (PMID 22426011)
- Casp3, Eif2ak2, Mapk8 (PMID 29430716)
- Il17a, Rela, Tlr4 (PMID 31661889)
- Il1b, Il2, Il6 (PMID 15885234)
- Apob, Ppara (PMID 12065722)
- Atp5mf, Fth1 (PMID 26930160)
- Bcl2, Ptgs2 (PMID 17883899)
- Chrm2, Chrm3 (PMID 17707055)
- Crp, Retn (PMID 25108154)
- Ghrl, Lep (PMID 18627777)
- Igf1r, Nos2 (PMID 30480462)
- Nfatc4, Pten (PMID 26358169)
- Agt (PMID 18360027)
- Apoa1 (PMID 9322794)
- Ccl2 (PMID 15752949)
- Ccn2 (PMID 25559852)
- Fasn (PMID 21781943)
- Hmox1 (PMID 24508943)
- Hspd1 (PMID 18948349)
- Il18 (PMID 18504504)
- INS (PMID 25268984)
- Ins1 (PMID 15680273)
- Mib2 (PMID 37186242)
- Nos2 (PMID 10090849)
- Pdx1 (PMID 23533474)
- Serpine1 (PMID 23016136)
- Slc22a12 (PMID 19605544)
- Slc2a5 (PMID 15150374)
- Slc5a1 (PMID 8048533)
- Srebf1 (PMID 19799862)
- Txnip (PMID 24491314)

The compound results in decreased expression of mRNA:
- Cidea, Dpt, Hoxc9, Il10, Ppargc1a, Ucp1 (PMID 23968387)
- Lgals9, Slc22a1, Slc22a2, Slc22a6 (PMID 19605544)
- Entpd2, S100a6, Tgfb1 (PMID 15150374)
- Arc, Cartpt (PMID 37121297)
- Camsap3, Hrh1 (PMID 36049592)
- Cat, Sod1 (PMID 11817707)
- Irs1, Irs2 (PMID 19165636)
- Lipe, Pnpla2 (PMID 31661889)
- Ngf, Ngfr (PMID 18585860)
- Npy, Pomc (PMID 18627777)
- Scarb1, Soat2 (PMID 19193814)
- Abcc2 (PMID 31005848)
- Acox1 (PMID 21122807)
- Adipoq (PMID 17098227)
- Aplnr (PMID 30710622)
- Gpx1 (PMID 16815490)
- Hnf4a (PMID 18563319)
- Il6 (PMID 30480462)
- Insr (PMID 14573337)
- Mlycd (PMID 26973390)
- Nos3 (PMID 15752949)
- Ppara (PMID 37186242)
- Retn (PMID 11741341)
- Sirt1 (PMID 26488877)
- Slc34a2 (PMID 18400728)

The compound results in decreased expression of protein:
- Atp1b1, Ddt, Hnrnpa2b1, Idh3b, Itih3, Kng2, Myh9, Trap1, Vcl (PMID 26930160)
- Dlg4, Dpysl2, Gap43, Mapt, Syn1 (PMID 37121297)
- Azgp1, Esr1, Lipe, Nfkbia (PMID 31661889)
- Lgals9, Slc22a1, Slc22a2, Slc22a6 (PMID 19605544)
- Cat, Sod1 (PMID 20470786)
- Irs1, Irs2 (PMID 19008412)
- Ppara, Slc22a5 (PMID 22426011)
- Abcc2 (PMID 31005848)
- Adipoq (PMID 17098227)
- Bcl2l1 (PMID 33475235)
- Card6 (PMID 37186242)
- G6pd (PMID 31233715)
- Glul (PMID 24491314)
- Gpx4 (PMID 21781943)
- Hnf4a (PMID 18563319)
- Il6 (PMID 30480462)
- Ins1 (PMID 3553468)
- Insr (PMID 14573337)
- Ngf (PMID 18585860)
- Nos3 (PMID 15752949)
- Sirt1 (PMID 25108154)
- Wnt3a (PMID 36049592)

The compound results in increased phosphorylation of protein:
- Chuk, Ikbkb, Nfkbia, Rela (PMID 24491314)
- Map3k5, Mapk8, Mapk9 (PMID 37186242)
- Mapk1, Mapk3, Prkcq (PMID 26713546)
- Akt1 (PMID 23533474)
- Irs1 (PMID 24704288)
- Stat3 (PMID 22426011)

The compound results in increased activity of protein:
- Ada, Xdh (PMID 31233715)
- Fasn (PMID 8759368)
- Fbp1 (PMID 16920846)
- G6pd (PMID 18346472)
- Gck (PMID 20470786)
- Gpt (PMID 33118400)
- Gsr (PMID 17710547)
- Mlxipl (PMID 19799862)
- Pck1 (PMID 21212096)
- Slc2a5 (PMID 10554124)
- Sod1 (PMID 16815490)

The compound results in decreased phosphorylation of protein:
- Insr, Irs1, Jak2, Mapk1, Mapk3 (PMID 22426011)
- Akt1 (PMID 18497449)
- Nos3 (PMID 25108154)
- Stat3 (PMID 23533474)

The compound results in increased secretion of protein:
- Adipoq, Serpine1 (PMID 19165636)
- Il1b, Tnf (PMID 25679220)
- Ins1 (PMID 20470786)
- Lep (PMID 10780946)

The compound results in decreased activity of protein:
- Cat (PMID 23707192)
- Nos3 (PMID 10580434)
- Pparg (PMID 25679220)
- Rela (PMID 25559852)
- Sod1 (PMID 16815490)

The compound results in increased expression of protein modified form:
- Edn1, Icam1 (PMID 25108154)
- Agt (PMID 30710622)
- Casp1 (PMID 24491314)

The compound results in decreased cleavage of protein:
- Casp3, Casp8, Casp9 (PMID 33475235)

The compound affects the expression of mRNA:
- Slc2a5, Slc34a2 (PMID 15150374)
- Pklr (PMID 6759123)

The compound results in decreased secretion of protein:
- Adipoq (PMID 25679220)

The compound results in increased susceptibility to protein:
- Edn1 (PMID 9869011)

The compound affects the phosphorylation of protein:
- Irs1 (PMID 26713546)

The compound results in increased degradation of protein:
- Nfkbia (PMID 26713546)

The compound affects the degradation of mRNA:
- Pklr (PMID 2414297)

The compound affects the expression of protein:
- Pyy (PMID 18627777)

The compound affects the localization of protein:
- Rela (PMID 21704028)

The compound analog results in increased expression of mRNA:
- Slc2a5 (PMID 11518678)

The compound results in increased expression of mRNA SNP:
- Slc2a9 (PMID 19605544)

The compound results in increased expression of protein SNP:
- Slc2a9 (PMID 19605544)

The compound results in increased glycation of protein:
- Sord (PMID 8761460)

Interactions in context:
- [the compound co-treated with bisphenol A] results in decreased expression of A1BG protein (PMID 26930160)
- Tea inhibits the reaction [the compound results in increased expression of ABCA1 mRNA] (PMID 19193814)
- Ascorbic Acid inhibits the reaction [the compound results in decreased expression of ABCC2 mRNA] (PMID 31005848)
- Ascorbic Acid inhibits the reaction [the compound results in decreased expression of ABCC2 protein] (PMID 31005848)
- geraniol inhibits the reaction [the compound results in decreased expression of ABCC2 mRNA] (PMID 31005848)
- geraniol inhibits the reaction [the compound results in decreased expression of ABCC2 protein] (PMID 31005848)
- [6-chloro-2,3,4,9-tetrahydro-1H-carbazole-1-carboxamide results in decreased activity of SIRT1 protein] inhibits the reaction [the compound results in increased expression of ACACA mRNA] (PMID 21212096)
- bisphenol A promotes the reaction [the compound results in increased expression of ACACA mRNA] (PMID 31661889)
- the compound inhibits the reaction [Streptozocin results in decreased activity of ACACA protein] (PMID 1973097)
- the compound inhibits the reaction [Streptozocin results in decreased expression of ACACA mRNA] (PMID 1973097)
- the compound promotes the reaction [bisphenol A results in increased expression of ACACA mRNA] (PMID 31661889)
- [Niacinamide results in decreased activity of SIRT1 protein] inhibits the reaction [the compound results in increased expression of ACACA mRNA] (PMID 21212096)
- nuciferine inhibits the reaction [the compound results in increased expression of ACACA mRNA] (PMID 37186242)
- Rotenone inhibits the reaction [the compound results in increased expression of ACACA mRNA] (PMID 21212096)
- [the compound co-treated with Copper deficiency] results in decreased expression of ACADL mRNA (PMID 25813056)
- [the compound co-treated with Copper deficiency] results in decreased expression of ACADM mRNA (PMID 25813056)
- [the compound co-treated with bisphenol A] results in decreased expression of ACADS protein (PMID 26930160)
- [the compound co-treated with bisphenol A] results in increased expression of ACADVL protein (PMID 26930160)
- [the compound co-treated with Copper deficiency] results in decreased expression of ACADVL mRNA (PMID 25813056)
- APLN protein modified form inhibits the reaction [the compound results in increased expression of ACE mRNA] (PMID 30710622)
- [bisphenol A co-treated with the compound] results in increased expression of ACE mRNA (PMID 27622962)
- [the compound co-treated with Streptozocin] results in increased expression of ACHE protein (PMID 33823243)
- Metformin inhibits the reaction [[the compound co-treated with Streptozocin] results in increased expression of ACHE protein] (PMID 33823243)
- vanillin inhibits the reaction [[the compound co-treated with Streptozocin] results in increased expression of ACHE protein] (PMID 33823243)
- Atorvastatin inhibits the reaction [the compound results in decreased expression of ACOX1 mRNA] (PMID 21122807)
- nuciferine inhibits the reaction [the compound results in decreased expression of ACOX1 mRNA] (PMID 37186242)
- [the compound co-treated with bisphenol A] results in increased expression of ACSF2 protein (PMID 26930160)
- [dapagliflozin co-treated with Atorvastatin] inhibits the reaction [[Dietary Fats co-treated with the compound] results in increased expression of ACTA2 protein] (PMID 34939712)
- dapagliflozin inhibits the reaction [[Streptozocin co-treated with the compound] results in increased expression of ACTA2 protein] (PMID 30551545)
- [Dietary Fats co-treated with the compound] results in increased expression of ACTA2 protein (PMID 34939712)
- Genistein inhibits the reaction [the compound results in increased expression of ACTA2 protein] (PMID 21704028)
- Metformin promotes the reaction [dapagliflozin inhibits the reaction [[Streptozocin co-treated with the compound] results in increased expression of ACTA2 protein]] (PMID 30551545)
- [Streptozocin co-treated with the compound] results in increased expression of ACTA2 protein (PMID 30551545)
- Glutamine inhibits the reaction [the compound results in increased activity of ADA protein] (PMID 31233715)
- [gadolinium chloride co-treated with the compound co-treated with Copper deficiency] results in decreased expression of ADGRE1 mRNA (PMID 25813056)
- bisphenol A promotes the reaction [the compound results in decreased expression of ADIPOQ protein] (PMID 31661889)
- Curcumin inhibits the reaction [the compound results in decreased expression of ADIPOQ protein] (PMID 26713546)
- the compound promotes the reaction [bisphenol A results in decreased expression of ADIPOQ protein] (PMID 31661889)
- geraniol inhibits the reaction [the compound results in decreased secretion of ADIPOQ protein] (PMID 25679220)
- Metformin inhibits the reaction [the compound results in decreased expression of ADIPOQ protein] (PMID 25108154)
- Ozone promotes the reaction [the compound results in decreased expression of ADIPOQ mRNA] (PMID 23968387)
- [Particulate Matter co-treated with Ozone] promotes the reaction [the compound results in decreased expression of ADIPOQ mRNA] (PMID 23968387)
- Particulate Matter promotes the reaction [the compound results in decreased expression of ADIPOQ mRNA] (PMID 23968387)
- Pioglitazone inhibits the reaction [the compound results in decreased secretion of ADIPOQ protein] (PMID 25679220)
- Resveratrol inhibits the reaction [the compound results in decreased expression of ADIPOQ mRNA] (PMID 26973390)
- Resveratrol inhibits the reaction [the compound results in decreased expression of ADIPOQ protein] (PMID 25108154)
- sapropterin inhibits the reaction [the compound results in decreased expression of ADIPOQ mRNA] (PMID 17098227)
- sapropterin inhibits the reaction [the compound results in decreased expression of ADIPOQ protein] (PMID 17098227)
- TNF protein affects the reaction [the compound results in increased expression of ADIPOQ protein] (PMID 33118400)
- Genistein inhibits the reaction [the compound results in increased expression of AGER protein] (PMID 21704028)
- geraniol inhibits the reaction [the compound results in increased expression of AGER protein] (PMID 25679220)
- Pioglitazone inhibits the reaction [the compound results in increased expression of AGER protein] (PMID 25679220)
- APLN protein modified form inhibits the reaction [the compound results in increased expression of AGT mRNA] (PMID 30710622)
- APLN protein modified form inhibits the reaction [the compound results in increased expression of AGT protein] (PMID 30710622)
- APLN protein modified form inhibits the reaction [the compound results in increased expression of AGT protein modified form] (PMID 30710622)
- APLN protein modified form inhibits the reaction [the compound results in increased expression of AGTR1A mRNA] (PMID 30710622)
- INS protein inhibits the reaction [the compound results in increased expression of AGTR1A mRNA] (PMID 18360027)
- KLK1 protein inhibits the reaction [the compound results in increased expression of AGTR1B mRNA] (PMID 14568997)
- APLN protein modified form inhibits the reaction [the compound results in increased expression of AGTR2 mRNA] (PMID 30710622)
- [the compound co-treated with bisphenol A] results in increased expression of AKR1B1 protein (PMID 26930160)
- [dapagliflozin co-treated with Atorvastatin] inhibits the reaction [[the compound co-treated with Dietary Fats] results in decreased expression of AKT1 protein] (PMID 32259528)
- [the compound co-treated with Dietary Fats] results in decreased expression of and results in decreased phosphorylation of AKT1 protein (PMID 32259528)
- [the compound co-treated with Oleanolic Acid] results in increased expression of AKT1 mRNA (PMID 24704288)
- NOS3 protein inhibits the reaction [the compound results in decreased phosphorylation of AKT1 protein] (PMID 19008412)
- Quercetin inhibits the reaction [the compound results in decreased phosphorylation of AKT1 protein] (PMID 22426011)
- Quercetin inhibits the reaction [the compound results in increased phosphorylation of AKT1 protein] (PMID 23533474)
- Rutin inhibits the reaction [the compound results in decreased phosphorylation of AKT1 protein] (PMID 22426011)
- APLN protein modified form inhibits the reaction [the compound results in decreased activity of CAT protein] (PMID 30710622)
- APLN protein modified form inhibits the reaction [the compound results in decreased expression of APLNR mRNA] (PMID 30710622)
- [bisphenol A co-treated with the compound] results in increased expression of APOA1 protein (PMID 23142792)
- Atorvastatin inhibits the reaction [the compound results in increased expression of APOB protein] (PMID 12065722)
- [the compound co-treated with Copper deficiency] results in decreased expression of APOB mRNA (PMID 25813056)
- gadolinium chloride promotes the reaction [[the compound co-treated with Copper deficiency] results in decreased expression of APOB mRNA] (PMID 25813056)
- nuciferine inhibits the reaction [the compound results in increased phosphorylation of ASK1 protein] (PMID 37186242)
- Pioglitazone inhibits the reaction [the compound results in increased phosphorylation of ASK1 protein] (PMID 37186242)
- Chlorogenic Acid inhibits the reaction [[Streptozocin co-treated with Dietary Fats co-treated with the compound] results in increased expression of ATF6 protein] (PMID 34801538)
- [dapagliflozin co-treated with Atorvastatin] inhibits the reaction [[Dietary Fats co-treated with the compound] results in increased expression of ATF6 protein] (PMID 34939712)
- [Dietary Fats co-treated with the compound] results in increased expression of ATF6 protein (PMID 34939712)
- Metformin inhibits the reaction [[Streptozocin co-treated with Dietary Fats co-treated with the compound] results in increased expression of ATF6 protein] (PMID 34801538)
- [Streptozocin co-treated with Dietary Fats co-treated with the compound] results in increased expression of ATF6 protein (PMID 34801538)
- [the compound co-treated with bisphenol A] results in decreased expression of ATP5MF protein (PMID 26930160)
- [bisphenol A co-treated with the compound] results in decreased expression of AZGP1 protein (PMID 31661889)
- Plant Extracts inhibits the reaction [the compound results in increased expression of BAK1 protein] (PMID 33475235)
- Plant Extracts inhibits the reaction [the compound results in increased expression of BAX protein] (PMID 33475235)
- [Atorvastatin co-treated with dapagliflozin] inhibits the reaction [[the compound co-treated with Dietary Fats] results in decreased expression of BCL2 protein] (PMID 32259528)
- dapagliflozin inhibits the reaction [[the compound co-treated with Dietary Fats] results in decreased expression of BCL2 protein] (PMID 32259528)
- [the compound co-treated with Dietary Fats] results in decreased expression of BCL2 protein (PMID 32259528)
- Kangen-karyu inhibits the reaction [the compound results in increased expression of BCL2 protein] (PMID 17883899)
- Plant Extracts inhibits the reaction [the compound results in decreased expression of BCL2L1 protein] (PMID 33475235)
- Chlorogenic Acid inhibits the reaction [[Streptozocin co-treated with Dietary Fats co-treated with the compound] results in increased expression of CANX protein] (PMID 34801538)
- Metformin inhibits the reaction [[Streptozocin co-treated with Dietary Fats co-treated with the compound] results in increased expression of CANX protein] (PMID 34801538)
- [Streptozocin co-treated with Dietary Fats co-treated with the compound] results in increased expression of CANX protein (PMID 34801538)
- benzyloxycarbonylleucyl-leucyl-leucine aldehyde inhibits the reaction [the compound results in decreased expression of CARD6 protein] (PMID 37186242)
- nuciferine inhibits the reaction [the compound results in decreased expression of CARD6 protein] (PMID 37186242)
- Allopurinol inhibits the reaction [the compound results in increased expression of CASP1 protein] (PMID 22426011)
- Allopurinol inhibits the reaction [the compound results in increased expression of CASP1 protein modified form] (PMID 24491314)
- [dapagliflozin co-treated with Atorvastatin] inhibits the reaction [[Dietary Fats co-treated with the compound] results in increased expression of CASP1 protein] (PMID 34939712)
- dapagliflozin inhibits the reaction [[Dietary Fats co-treated with the compound] results in increased expression of CASP1 protein] (PMID 34939712)
- [Dietary Fats co-treated with the compound] results in increased expression of CASP1 protein (PMID 34939712)
- Quercetin inhibits the reaction [the compound results in increased expression of CASP1 protein] (PMID 22426011)
- Quercetin inhibits the reaction [the compound results in increased expression of CASP1 protein modified form] (PMID 24491314)
- Rutin inhibits the reaction [the compound results in increased expression of CASP1 protein] (PMID 22426011)
- imoxin inhibits the reaction [the compound results in increased expression of CASP3 protein] (PMID 29430716)
- Plant Extracts inhibits the reaction [the compound results in decreased cleavage of CASP3 protein] (PMID 33475235)
- dapagliflozin inhibits the reaction [[Streptozocin co-treated with the compound] results in increased expression of CASP7 protein] (PMID 30551545)
- dapagliflozin promotes the reaction [Metformin inhibits the reaction [[Streptozocin co-treated with the compound] results in increased expression of CASP7 protein]] (PMID 30551545)
- Metformin inhibits the reaction [[Streptozocin co-treated with the compound] results in increased expression of CASP7 protein] (PMID 30551545)
- Metformin promotes the reaction [dapagliflozin inhibits the reaction [[Streptozocin co-treated with the compound] results in increased expression of CASP7 protein]] (PMID 30551545)
- [Streptozocin co-treated with the compound] results in increased expression of CASP7 protein (PMID 30551545)
- Plant Extracts inhibits the reaction [the compound results in decreased cleavage of CASP8 protein] (PMID 33475235)
- Plant Extracts inhibits the reaction [the compound results in decreased cleavage of CASP9 protein] (PMID 33475235)
- [the compound co-treated with Streptozocin] results in decreased activity of CAT protein (PMID 33823243)
- [Hydrochlorothiazide co-treated with the compound] results in decreased activity of CAT protein (PMID 23707192)
- Metformin inhibits the reaction [[the compound co-treated with Streptozocin] results in decreased activity of CAT protein] (PMID 33823243)
- vanillin inhibits the reaction [[the compound co-treated with Streptozocin] results in decreased activity of CAT protein] (PMID 33823243)
- [the compound co-treated with bisphenol A] results in increased expression of CAVIN3 protein (PMID 26930160)
- Acarbose inhibits the reaction [the compound results in increased expression of CCL2 mRNA] (PMID 17133782)
- Acarbose inhibits the reaction [the compound results in increased expression of CCL2 protein] (PMID 17133782)
- [Copper deficiency co-treated with the compound] results in increased expression of CCL2 protein (PMID 21781943)
- [dapagliflozin co-treated with Atorvastatin] inhibits the reaction [[Dietary Fats co-treated with the compound] results in increased expression of CCL2 protein] (PMID 34939712)
- dapagliflozin inhibits the reaction [[Streptozocin co-treated with the compound] results in increased expression of and results in increased secretion of CCL2 protein] (PMID 30551545)
- Deferiprone inhibits the reaction [[Lipopolysaccharides co-treated with the compound co-treated with Copper deficiency] results in increased expression of CCL2 protein] (PMID 25813056)
- Deferoxamine inhibits the reaction [[Lipopolysaccharides co-treated with the compound co-treated with Copper deficiency] results in increased expression of CCL2 protein] (PMID 25813056)
- [Dietary Fats co-treated with the compound] results in increased expression of CCL2 protein (PMID 34939712)
- Fish Oils inhibits the reaction [the compound results in increased expression of CCL2 protein] (PMID 15752949)
- [the compound co-treated with Copper deficiency] results in increased expression of CCL2 protein (PMID 25813056)
- gadolinium chloride inhibits the reaction [[the compound co-treated with Copper deficiency] results in increased expression of CCL2 protein] (PMID 25813056)
- [Lipopolysaccharides co-treated with the compound co-treated with Copper deficiency] results in increased expression of CCL2 protein (PMID 25813056)
- Metformin inhibits the reaction [[Streptozocin co-treated with the compound] results in increased expression of and results in increased secretion of CCL2 protein] (PMID 30551545)
- Ozone promotes the reaction [the compound results in increased expression of CCL2 mRNA] (PMID 23968387)
- [Particulate Matter co-treated with Ozone] promotes the reaction [the compound results in increased expression of CCL2 mRNA] (PMID 23968387)
- Particulate Matter promotes the reaction [the compound results in increased expression of CCL2 mRNA] (PMID 23968387)
- [Streptozocin co-treated with the compound] results in increased expression of and results in increased secretion of CCL2 protein (PMID 30551545)
- betanin inhibits the reaction [the compound results in increased expression of CCN2 protein] (PMID 25559852)
- [gadolinium chloride co-treated with the compound co-treated with Copper deficiency] results in decreased expression of CD163 mRNA (PMID 25813056)
- [Atorvastatin co-treated with dapagliflozin] inhibits the reaction [[the compound co-treated with Dietary Fats] results in increased expression of CD36 protein] (PMID 32259528)
- dapagliflozin inhibits the reaction [[the compound co-treated with Dietary Fats] results in increased expression of CD36 protein] (PMID 32259528)
- [the compound co-treated with Dietary Fats] results in increased expression of CD36 protein (PMID 32259528)
- [Dietary Fats co-treated with the compound] results in increased expression of CD68 mRNA (PMID 19632207)
- [gadolinium chloride co-treated with the compound co-treated with Copper deficiency] results in decreased expression of CD68 mRNA (PMID 25813056)
- [gadolinium chloride co-treated with the compound co-treated with Copper deficiency] results in decreased expression of CD68 protein (PMID 25813056)
- [dapagliflozin co-treated with Atorvastatin] inhibits the reaction [[Dietary Fats co-treated with the compound] results in decreased expression of CDH1 protein] (PMID 34939712)
- dapagliflozin inhibits the reaction [[Dietary Fats co-treated with the compound] results in decreased expression of CDH1 protein] (PMID 34939712)
- [Dietary Fats co-treated with the compound] results in decreased expression of CDH1 protein (PMID 34939712)
- Quercetin inhibits the reaction [the compound results in increased phosphorylation of CHUK protein] (PMID 24491314)
- [Ozone co-treated with the compound] results in decreased expression of CIDEA mRNA (PMID 23968387)
- [Particulate Matter co-treated with the compound] results in decreased expression of CIDEA mRNA (PMID 23968387)
- [Particulate Matter co-treated with Ozone co-treated with the compound] results in decreased expression of CIDEA mRNA (PMID 23968387)
- [the compound co-treated with Streptozocin] results in decreased expression of CNR1 mRNA (PMID 31468622)
- Ghrelin inhibits the reaction [[the compound co-treated with Streptozocin] results in decreased expression of CNR1 mRNA] (PMID 31468622)
- [the compound co-treated with bisphenol A] results in increased expression of COQ9 protein (PMID 26930160)
- [the compound co-treated with bisphenol A] results in decreased expression of COX2 protein (PMID 26930160)
- [the compound co-treated with Copper deficiency] results in decreased activity of CP protein (PMID 25813056)
- the compound promotes the reaction [Copper deficiency results in decreased expression of CP protein] (PMID 21781943)
- [Dietary Fats co-treated with the compound] results in increased expression of CPT1A mRNA (PMID 19632207)
- [the compound co-treated with Copper deficiency] results in decreased expression of CPT1A mRNA (PMID 25813056)
- [the compound co-treated with Dietary Fats] results in decreased expression of CPT1A protein (PMID 32259528)
- Rosiglitazone inhibits the reaction [the compound results in increased expression of CREB1 mRNA] (PMID 19196556)
- Rosiglitazone inhibits the reaction [the compound results in increased expression of CREB1 protein] (PMID 19196556)
- Curcumin inhibits the reaction [the compound results in increased expression of CRP protein] (PMID 26713546)
- [Dietary Fats co-treated with the compound] results in increased expression of CRP mRNA (PMID 19632207)
- Metformin inhibits the reaction [the compound results in increased expression of CRP protein] (PMID 25108154)
- Resveratrol inhibits the reaction [the compound results in increased expression of CRP protein] (PMID 25108154)
- Metformin inhibits the reaction [[Streptozocin co-treated with the compound] results in increased expression of CST3 protein] (PMID 30551545)
- [Streptozocin co-treated with the compound] results in increased expression of CST3 protein (PMID 30551545)
- the compound results in decreased expression of and results in increased phosphorylation of CTNNB1 protein (PMID 36049592)
- [Dietary Fats co-treated with the compound] results in increased expression of CYBB mRNA (PMID 19632207)
- [Atorvastatin co-treated with dapagliflozin] inhibits the reaction [[the compound co-treated with Dietary Fats] results in increased expression of CYCS protein] (PMID 32259528)
- [the compound co-treated with Dietary Fats] results in increased expression of CYCS protein (PMID 32259528)
- Plant Extracts inhibits the reaction [the compound results in increased expression of CYCS protein] (PMID 33475235)
- [the compound co-treated with Copper deficiency] results in decreased expression of CYP4A1 mRNA (PMID 25813056)
- gadolinium chloride promotes the reaction [[the compound co-treated with Copper deficiency] results in decreased expression of CYP4A1 mRNA] (PMID 25813056)
- Chlorogenic Acid inhibits the reaction [[Streptozocin co-treated with Dietary Fats co-treated with the compound] results in increased expression of DDIT3 protein] (PMID 34801538)
- [Streptozocin co-treated with Dietary Fats co-treated with the compound] results in increased expression of DDIT3 protein (PMID 34801538)
- [the compound co-treated with bisphenol A] results in increased expression of DDT protein (PMID 26930160)
- [the compound co-treated with bisphenol A] results in decreased expression of DLD protein (PMID 26930160)
- the compound affects the reaction [[Ozone co-treated with Particulate Matter] results in decreased expression of DPT mRNA] (PMID 23968387)
- [Ozone co-treated with the compound] results in decreased expression of DPT mRNA (PMID 23968387)
- [Particulate Matter co-treated with the compound] results in decreased expression of DPT mRNA (PMID 23968387)
- [the compound co-treated with bisphenol A] results in increased expression of ECHS1 protein (PMID 26930160)
- KLK1 protein inhibits the reaction [the compound results in increased expression of EDN1 mRNA] (PMID 14568997)
- Metformin inhibits the reaction [the compound results in increased expression of EDN1 protein] (PMID 25108154)
- Resveratrol inhibits the reaction [the compound results in increased expression of EDN1 protein] (PMID 25108154)
- KLK1 protein inhibits the reaction [the compound results in increased expression of EDNRA mRNA] (PMID 14568997)

Compound: Fructose (MeSH D005632)
